6 reactions in ModelSEED biochemistry, ordered through shared intermediates.

1. 5,10-Methylenetetrahydrofolate:3-methyl-2-oxobutanoate hydroxymethyltransferase (rxn00912): H2O + 3-Methyl-2-oxobutanoate + 5-10-Methylenetetrahydrofolate <=> Tetrahydrofolate + 2-Dehydropantoate. EC 2.1.2.11
2. (R)-Pantoate:NADP+ 2-oxidoreductase (rxn01790): NADP + Pantoate <=> NADPH + H+ + 2-Dehydropantoate. EC 1.1.1.169; dG'0 3.9 +/- 0.0 kcal/mol (openTECR)
3. (R)-Pantoate:beta-alanine ligase (AMP-forming) (rxn01791): ATP + beta-Alanine + Pantoate <=> PPi + AMP + H+ + PAN. EC 6.3.2.1; dG'0 -10.1 +/- 0.3 kcal/mol (eQuilibrator)
4. ATP:pantothenate 4'-phosphotransferase (rxn12510): ATP + PAN <=> ADP + H+ + 4-phosphopantothenate. EC 2.7.1.33
5. type III pantothenate kinase (rxn42076): ADP + H+ => ATP + PAN. EC 2.7.1.33
6. unnamed reaction (rxn46788): H2O + 3-Methyl-2-oxobutanoate + METHYLENE-THF-GLU-N <=> 2-Dehydropantoate + THF-GLU-N

Name of this MetaCyc pathway: phosphopantothenate biosynthesis I
Classes: Phosphopantothenate Biosynthesis; Coenzyme A Biosynthesis; Vitamin Biosynthesis; Cofactor, Prosthetic Group, Electron Carrier, and Vitamin Biosynthesis
Contained in: superpathway of coenzyme A biosynthesis I (bacteria); superpathway of coenzyme A biosynthesis II (plants)